Cofactor and Prosthetic Group Biosynthesis in Levilactobacillus brevis
Subsystem of Ankrah2021 - Genome scale metabolic model of Drosophila gut microbe Lactobacillus brevis (BioModels MODEL2002040005), a genome-scale metabolic model of Levilactobacillus brevis. It holds 8 reactions and 3 genes.

1. Molybdenum cofactor synthase
   molybdopterin => Molybdenum cofactor  (cytoplasm)
   Genes: no_DmCS_equivalent

2. SUF Cysteine desulfuration, EC 2.8.1.7
   L-Cysteine + SufSE sulfur acceptor complex => L-Alanine + SufSE with bound sulfur  (cytoplasm)
   Genes: LbDm2_0670 or LbDm2_2579

3. SUF [2Fe-2S] Synthesis
   ATP + Flavin adenine dinucleotide reduced + 2 Fe2+ + H2O + SufBCD scaffold complex + 2 SufSE with bound sulfur => ADP + Flavin adenine dinucleotide oxidized + 7 H+ + Phosphate + SufBCD with bound [2Fe-2S] cluster + 2 SufSE sulfur acceptor complex  (cytoplasm)

4. SUF [2Fe-2S] Synthesis II
   ATP + Flavin adenine dinucleotide reduced + 2 Fe2+ + H2O + SufBCD with bound [2Fe-2S] cluster + 2 SufSE with bound sulfur => ADP + Flavin adenine dinucleotide oxidized + 7 H+ + Phosphate + SufBCD with two bound [2Fe-2S] clusters + 2 SufSE sulfur acceptor complex  (cytoplasm)

5. SUF [4Fe-4S] Reduction
   Flavin adenine dinucleotide reduced + 2 H+ + SufBCD with two bound [2Fe-2S] clusters => Flavin adenine dinucleotide oxidized + SufBCD with bound [4Fe-4S] cluster  (cytoplasm)

6. SUF [4Fe-4S] Transfer
   4 H+ + SufBCD with bound [4Fe-4S] cluster => [4Fe-4S] iron-sulfur cluster + SufBCD scaffold complex  (cytoplasm)

7. SUF [2Fe-2S] regeneration
   [2Fe-1S] desulfurated iron-sulfur cluster + ATP + H2O + SufBCD scaffold complex + SufSE with bound sulfur => ADP + 5 H+ + Phosphate + SufBCD with bound [2Fe-2S] cluster + SufSE sulfur acceptor complex  (cytoplasm)

8. SUF [2Fe-2S] Transfer
   4 H+ + SufBCD with bound [2Fe-2S] cluster => [2Fe-2S] iron-sulfur cluster + SufBCD scaffold complex  (cytoplasm)

Genes: LbDm2_0670, LbDm2_2579, no_DmCS_equivalent